INF2
Type: protein
Organism: Homo sapiens
Identifier: Q27J81
Protein name: Inverted formin-2

Curated causal relations that act on it:
1. SPOP (Speckle-type POZ protein) down-regulates the activity of INF2 by binding.
  Evidence (PMID 28448495; Homo sapiens, HEK-293 cell): SPOP acts as an adaptor protein of the CUL3-RBX1 E3 ubiquitin ligase complex that generally recruits substrates for ubiquitination and subsequent degradation. Here, we revealed that SPOP recognizes a Ser/Thr (S/T)-rich motif in the C-terminal region of INF2 and triggers atypical polyubiquitination of INF2. These ubiquitination modifications do not lead to INF2 instability, but rather reduces INF2 localization in ER and mitochondrially associated DRP1 puncta formation, therefore abrogates its ability to facilitate mitochondrial fission. It revealed that INF2 was ubiquitinated at least at 7 lysine residues (Fig 2I). Interestingly, 5 of 7 ubiquitin attachment sites are localized in a short stretch of sequence (amino acids 612–682) within the FH2 domain of INF2 (Fig 2J).
2. Cullin 3-RBX1-Skp1 (complex: RBX1, SKP1, CUL3) destabilizes INF2 by polyubiquitination at Lys345 (VERLLSVkGRPRPSP), Lys682 (LLKLLPEkHEIENLR), Lys636 (EITFLDAkKSLNLNI), Lys982 (ALLADIRkGFQLRKT), Lys612 (LFSFPAAkPKEPTMV), Lys666 (IRAGDTTkFDVEVLK), Lys673 (KFDVEVLkQLLKLLP).
  Evidence (PMID 28448495; Homo sapiens, HEK-293 cell): SPOP acts as an adaptor protein of the CUL3-RBX1 E3 ubiquitin ligase complex that generally recruits substrates for ubiquitination and subsequent degradation. Here, we revealed that SPOP recognizes a Ser/Thr (S/T)-rich motif in the C-terminal region of INF2 and triggers atypical polyubiquitination of INF2. These ubiquitination modifications do not lead to INF2 instability, but rather reduces INF2 localization in ER and mitochondrially associated DRP1 puncta formation, therefore abrogates its ability to facilitate mitochondrial fission. It revealed that INF2 was ubiquitinated at least at 7 lysine residues (Fig 2I). Interestingly, 5 of 7 ubiquitin attachment sites are localized in a short stretch of sequence (amino acids 612–682) within the FH2 domain of INF2 (Fig 2J).